Caption: A pathway diagram that highlights the potential mechanism as to how thiamine could be synthesized within L. reuteri DSM 20016. The pathway does offer insight into the formation of TPP (thiamine diphosphate) from thiamine and other similar reactions.
Paper: In Silico Genomic and Metabolic Atlas of Limosilactobacillus reuteri DSM 20016: An Insight into Human Health. Paisleigh Smythe, et al. Microorganisms. 2022 Jul;10(7):1341. PMC9320016, F20
Pathway figure: In Silico Genomic and Metabolic Atlas of Limosilactobacillus reuteri DSM 20016: An Insight into Human Health
